Transcription factor: PARP1 (poly(ADP-ribose) polymerase 1)
Species: Homo sapiens
Database: TRRUST v2
Content: regulatory links found by sentence-based text mining and checked by hand

Activated targets (4):
- CDH1 (cadherin 1): PMID 21577210, 18773488
- E2F1 (E2F transcription factor 1): PMID 14627987
- SERPINE1 (serpin family E member 1): PMID 22159350
- VIM (vimentin): PMID 17720873

Repressed targets (6):
- FOXO1 (forkhead box O1): PMID 19281796
- HTR1A (5-hydroxytryptamine receptor 1A): PMID 21990073
- SNAI1 (snail family transcriptional repressor 1): PMID 21577210
- BRCA2 (BRCA2 DNA repair associated): PMID 18990703
- SERPINF1 (serpin family F member 1): PMID 18312852
- BCL2 (BCL2 apoptosis regulator): PMID 20564216

Targets reported both ways (1):
- THBD (thrombomodulin): PMID 21489980

Targets, direction not stated (14):
- FN1 (fibronectin 1): PMID 22223884
- RELA (RELA proto-oncogene, NF-kB subunit): PMID 16026317
- FBN1 (fibrillin 1): PMID 23860323
- IFNAR1 (interferon alpha and beta receptor subunit 1): PMID 19501422
- IFNG (interferon gamma): PMID 17177976
- SH3BP2 (SH3 domain binding protein 2): PMID 22820184
- CDKN1A (cyclin dependent kinase inhibitor 1A): PMID 20711239
- CXCL1 (C-X-C motif chemokine ligand 1): PMID 11112786
- HFE (homeostatic iron regulator): PMID 24184271
- JUN (Jun proto-oncogene, AP-1 transcription factor subunit): PMID 16026317
- SMARCB1 (SWI/SNF related BAF chromatin remodeling complex subunit B1): PMID 17616514
- DNAAF4 (dynein axonemal assembly factor 4): PMID 18445785
- NFKB1 (nuclear factor kappa B subunit 1): PMID 16026317
- IL10 (interleukin 10): PMID 20181890
